Action of EPO in erythropoiesis Schematic diagram: Classical and non-classical pathways
Current research on the HIF-2α-EPO–Hb axis in hypoxic environments: from molecular mechanisms to clinical. Qiaochu Zheng, et al. Front Med (Lausanne). 2026 Feb 23;13(NA). PMC12967970, F2

Mechanism of action of EPO in erythropoiesis Schematic diagram: Classical and non-classical pathways. This figure summarizes the four core signaling branches activated upon binding of EPO to its EPOR and their synergistic roles in erythropoiesis. The EPO/EPOR complex primarily transmits survival and differentiation signals through the JAK2-STAT5 pathway, drives cell cycle progression via the RAS-MAPK pathway, and regulates cellular metabolism and survival through the PI3K-AKT pathway. Additionally, calcium signaling pathways finely regulate late-stage hemoglobin synthesis during differentiation. These pathways do not operate in isolation but collaborate precisely in both time and space to ensure efficient proliferation of erythroid progenitor cells, prevent apoptosis, and ultimately facilitate differentiation into mature red blood cells

Possible Homo sapiens genes, matched automatically to the figure's text: EPOR, JAK2, EPO
Possible Mus musculus genes, matched automatically to the figure's text: Epor, Jak2, Epo
